biphenyl-indanone A
Homo sapiens, Comparative Toxicogenomics Database, MeSH C522461

Effects on cell and tissue processes:
- [sodium arsenite affects benzene metabolic process] which results in increased abundance of biphenyl-indanone A, in Hep G2 Cells (PMID 38734222)
